Reaction: H2O + Lys-Pro-Ala-Glu-Phe-Phe(NO2)-Ala-Leu <-> Phe(NO2)-Ala-Leu + Lys-Pro-Ala-Glu-Phe (SABIO-RK)

Cynara cardunculus: Aspartic endopeptidases (EC 3.4.23), cardA (Q9XFX3). Source: Purification, characterization and partial amino acid sequencing of two new aspartic proteinases from fresh flowers of Cynara cardunculus L (PMID 8654427).
  - Lys-Pro-Ala-Glu-Phe-Phe(NO2)-Ala-Leu + H2O => Lys-Pro-Ala-Glu-Phe + Phe(NO2)-Ala-Leu; tissue stigma; rate law Michaelis-Menten; pH 4.7, 37 °C; concentration(Lys-Pro-Ala-Glu-Phe-Phe(NO2)-Ala-Leu) 0 to 0.0008 M, kcat/Km(Lys-Pro-Ala-Glu-Phe-Phe(NO2)-Ala-Leu) 5.151e+05 ± 5.67e+04 M^-1 s^-1, Km(Lys-Pro-Ala-Glu-Phe-Phe(NO2)-Ala-Leu) 0.000108 ± 8.6e-05 M, kcat 55.63 ± 6.12 s^-1
  - Lys-Pro-Ala-Glu-Phe-Phe(NO2)-Ala-Leu + H2O => Phe(NO2)-Ala-Leu + Lys-Pro-Ala-Glu-Phe; tissue stigma; inhibited by Pepstatin; rate law Inhibition; pH 4.7, 37 °C; concentration(Lys-Pro-Ala-Glu-Phe-Phe(NO2)-Ala-Leu) 0.0008 M, Ki(Pepstatin) 3e-09 M, concentration(Pepstatin) 0 to 5e-09 M
Cynara cardunculus: Aspartic endopeptidases (EC 3.4.23), cardB (Q9XFX4). Source: Purification, characterization and partial amino acid sequencing of two new aspartic proteinases from fresh flowers of Cynara cardunculus L (PMID 8654427).
  - Lys-Pro-Ala-Glu-Phe-Phe(NO2)-Ala-Leu + H2O => Phe(NO2)-Ala-Leu + Lys-Pro-Ala-Glu-Phe; tissue stigma; rate law Michaelis-Menten; pH 4.7, 37 °C; Km(Lys-Pro-Ala-Glu-Phe-Phe(NO2)-Ala-Leu) 0.00011 ± 1.2e-05 M, kcat/Km(Lys-Pro-Ala-Glu-Phe-Phe(NO2)-Ala-Leu) 8.083e+05 ± 3.23e+04 M^-1 s^-1, kcat 89.4 ± 3.5 s^-1, concentration(Lys-Pro-Ala-Glu-Phe-Phe(NO2)-Ala-Leu) 0 to 0.0008 M
  - H2O + Lys-Pro-Ala-Glu-Phe-Phe(NO2)-Ala-Leu => Phe(NO2)-Ala-Leu + Lys-Pro-Ala-Glu-Phe; tissue stigma; inhibited by Pepstatin; rate law Inhibition; pH 4.7, 37 °C; concentration(Lys-Pro-Ala-Glu-Phe-Phe(NO2)-Ala-Leu) 0.0008 M, concentration(Pepstatin) 0 to 1.6e-09 M, Ki(Pepstatin) 1e-09 M